Supplementation of Specific Collagen Peptides Following High-Load Resistance Exercise Upregulates Gene Expression in Pathways Involved in Skeletal Muscle Signal Transduction
Supplementation of Specific Collagen Peptides Following High-Load Resistance Exercise Upregulates Gene Expression in Pathways Involved in Skeletal Muscle Signal Transduction. Christoph Centner, et al. Front Physiol. 2022;13:838004. PMC9037237, F4

KEGG pathway of the PI3K-Akt signaling pathway with individual genes at 4 h comparing CP (collagen peptides) and PLA (placebo). Color label indicates genes that are up (red) or down (green) regulated compared to PLA. Dark coloring = p-value equal or below 0.05, light coloring = p-value higher than 0.05.

Candidate Homo sapiens genes, from OCR of the figure and alias matching: POR, CSF3, TLR4, CD19, GRB2, PTK2, PTEN, HRAS, CDC37, STK11, PPP2CA, MTCP1, TSC2, PRKCA, NOS3, RHEB, FOXO3, BAD, CHUK, MLST8, BCL2L1, BCL2, TP53, PCK2, G6PC3, MYC, ABL2, MCL1, CYC1
